Organism: Homo sapiens
Source: PhosphoSitePlus regulatory sites

Modified sites with a known effect (3):
- S40 phosphorylation: KGWEVVEsDLYAMNF | domain Flavodoxin_2 | function: protein degradation; protein conformation | PMID 36096178
- S82 phosphorylation: AYKEGHLsPDIVAEQ | domain Flavodoxin_2 | function: protein degradation; protein stabilization; molecular association, regulation; enzymatic activity, inhibited; protein conformation | protein binding: p73 (disrupted) | other binding: Other (disrupted) | PMID 30243998; 34817874; 36096178
- T128 phosphorylation: FIGEFAYtYAAMYDK | domain Flavodoxin_2 | function: protein degradation; molecular association, regulation; ubiquitination; enzymatic activity, inhibited; phosphorylation; enzymatic activity, induced | process: apoptosis, induced | protein binding: PARK2 (induced) | other binding: Other (disrupted) | note: repression of dopaminergic loss observed in S40A/T128A mutatnt; induces AEP activity and synuclein phosphorylation; inhibits FAD binding | PMID 31358653; 36096178

Protein: NQO1 (NAD(P)H quinone dehydrogenase 1)
Protein type: EC 1.6.5.2; Oxidoreductase
UniProt: P15559
